Compound: 2-Fluoroaniline
KEGG compound C11010
Also called: o-Fluoroaniline

[Properties]
* Formula: C6H6FN
* Exact mass: 111.0484
* Mol weight: 111.12

[Comment]
* 3-Fluoroaniline
* 4-Fluoroaniline

[Cross-references]
* CAS: 348-54-9
* PubChem: 13193
* ChEBI: 27526
* PDB-CCD: 1AN[PDBj]
* J-GLOBAL: J60.426G
